26,27-dehydrozymosterol (cpd23274) in ModelSEED biochemistry

formula C27H42O, charge 0, mass 382.0; SMILES C[C@H](CCC=C1CC1)[C@H]1CC[C@H]2C3=C(CC[C@]12C)[C@@]1(C)CC[C@H](O)C[C@@H]1CC3; InChIKey PARCYOHVCUKSCA-BJDKXSRUSA-N

MetaCyc CPD-12159

Formed in:
- 24-alkyl sterol 2 => Methanol + 26,27-dehydrozymosterol (rxn21491)
- 24-alkyl sterol 3 => Methanol + 26,27-dehydrozymosterol (rxn21492)
- NADP + Zymosterol <=> NADPH + H+ + 26,27-dehydrozymosterol (rxn47861)
Consumed in:
- S-Adenosyl-L-methionine + 26,27-dehydrozymosterol => S-Adenosyl-homocysteine + H+ + 24-alkyl sterol 1 (rxn21490, EC 2.1.1.-)